Vill: innate immunity interactions
Curated in InnateDB. Organism: Mus musculus.

- Eed interacts with Vill (physical association). coimmunoprecipitation, stem cell, embryo, PMID 24457600; affinity chromatography technology, PMID 24457600